Pathway: peptidoglycan recycling
Organism: Rhodopseudomonas palustris (strain HaA2)

Class: Cell wall biogenesis

Member: Anhydro-N-acetylmuramic acid kinase, gene anmK (RPB_2997), UniProt Q2IVR1, EC 2.7.1.170
  1,6-anhydro-N-acetyl-beta-muramate + ATP + H2O = N-acetyl-D-muramate 6-phosphate + ADP + H(+) [RHEA:24952]
  Evidence for the pathway: by sequence model
